Reaction: neoisomenthol (MNXM12445) + NADP(+) (MNXM5) = decanal (MNXM7260) + NADPH (MNXM738702)
Not balanced or not checked.

The same reaction in each source database:
- ModelSEED: NADP + H+ + (+)-neoisomenthol = NADPH + Decanal

Names: alcohol dehydrogenase [NAD(P)+]; ALCOHOL-DEHYDROGENASE-NADP+-RXN.c.metaexp.CPD-4945_CPD-8490_NADP_NADPH; alcohol dehydrogenase [NAD(P)]; alcohol:NAD(P)+ oxidoreductase; aldehyde reductase (NADPH/NADH); retinal reductase; alcohol dehydrogenase [NAD(P)(+)]
EC numbers: 1.1.1.71 (alcohol dehydrogenase [NAD(P)(+)])
Source identifiers: ModelSEED rxn36069
MetaNetX MNXR181403
